Organism: Thermosynechococcus vestitus (strain NIES-2133 / IAM M-273 / BP-1)

Sub-pathway: 5-amino-1-(5-phospho-D-ribosyl)imidazole from N(2)-formyl-N(1)-(5-phospho-D-ribosyl)glycinamide
Step 1 of 2: Phosphoribosylformylglycinamidine synthase subunit PurL, gene purL (tlr1683), UniProt Q8DIA7, EC 6.3.5.3
  N(2)-formyl-N(1)-(5-phospho-beta-D-ribosyl)glycinamide + L-glutamine + ATP + H2O = 2-formamido-N(1)-(5-O-phospho-beta-D-ribosyl)acetamidine + L-glutamate + ADP + phosphate + H(+) [RHEA:17129]
  Location: Cytoplasm
  Function: Part of the phosphoribosylformylglycinamidine synthase complex involved in the purines biosynthetic pathway. Catalyzes the ATP-dependent conversion of formylglycinamide ribonucleotide (FGAR) and glutamine to yield formylglycinamidine ribonucleotide (FGAM) and glutamate. The FGAM synthase complex is composed of three subunits. PurQ produces an ammonia molecule by converting glutamine to glutamate. PurL transfers the ammonia molecule to FGAR to form FGAM in an ATP-dependent manner. PurS interacts with PurQ and PurL and is thought to assist in the transfer of the ammonia molecule from PurQ to PurL.
  Evidence for the pathway: by sequence model
Step 1 of 2: Phosphoribosylformylglycinamidine synthase subunit PurQ, gene purQ (tlr2187), UniProt Q8DGX5, EC 6.3.5.3, 3.5.1.2
  N(2)-formyl-N(1)-(5-phospho-beta-D-ribosyl)glycinamide + L-glutamine + ATP + H2O = 2-formamido-N(1)-(5-O-phospho-beta-D-ribosyl)acetamidine + L-glutamate + ADP + phosphate + H(+) [RHEA:17129]
  L-glutamine + H2O = L-glutamate + NH4(+) [RHEA:15889]
  Location: Cytoplasm
  Evidence for the pathway: by sequence model
Step 2 of 2: Phosphoribosylformylglycinamidine cyclo-ligase, gene purM (tlr1811), UniProt Q8DHY2, EC 6.3.3.1
  2-formamido-N(1)-(5-O-phospho-beta-D-ribosyl)acetamidine + ATP = 5-amino-1-(5-phospho-beta-D-ribosyl)imidazole + ADP + phosphate + H(+) [RHEA:23032]
  Location: Cytoplasm
  Evidence for the pathway: by sequence model

Sub-pathway: 5-amino-1-(5-phospho-D-ribosyl)imidazole-4-carboxamide from 5-amino-1-(5-phospho-D-ribosyl)imidazole-4-carboxylate
Step 1 of 2: Phosphoribosylaminoimidazole-succinocarboxamide synthase, gene purC (tll1496), UniProt Q8DIT5, EC 6.3.2.6
  5-amino-1-(5-phospho-D-ribosyl)imidazole-4-carboxylate + L-aspartate + ATP = (2S)-2-[5-amino-1-(5-phospho-beta-D-ribosyl)imidazole-4-carboxamido]succinate + ADP + phosphate + 2 H(+) [RHEA:22628]
  Evidence for the pathway: by sequence model

Sub-pathway: 5-formamido-1-(5-phospho-D-ribosyl)imidazole-4-carboxamide from 5-amino-1-(5-phospho-D-ribosyl)imidazole-4-carboxamide (10-formyl THF route)
Step 1 of 1: Bifunctional purine biosynthesis protein PurH, gene purH (tlr1547), UniProt Q8DIN5, EC 2.1.2.3, 3.5.4.10
  (6R)-10-formyltetrahydrofolate + 5-amino-1-(5-phospho-beta-D-ribosyl)imidazole-4-carboxamide = 5-formamido-1-(5-phospho-D-ribosyl)imidazole-4-carboxamide + (6S)-5,6,7,8-tetrahydrofolate [RHEA:22192]
  IMP + H2O = 5-formamido-1-(5-phospho-D-ribosyl)imidazole-4-carboxamide [RHEA:18445]
  Evidence for the pathway: by sequence model

Sub-pathway: IMP from 5-formamido-1-(5-phospho-D-ribosyl)imidazole-4-carboxamide
Step 1 of 1: Bifunctional purine biosynthesis protein PurH, gene purH (tlr1547), UniProt Q8DIN5, EC 2.1.2.3, 3.5.4.10
  (6R)-10-formyltetrahydrofolate + 5-amino-1-(5-phospho-beta-D-ribosyl)imidazole-4-carboxamide = 5-formamido-1-(5-phospho-D-ribosyl)imidazole-4-carboxamide + (6S)-5,6,7,8-tetrahydrofolate [RHEA:22192]
  IMP + H2O = 5-formamido-1-(5-phospho-D-ribosyl)imidazole-4-carboxamide [RHEA:18445]
  Evidence for the pathway: by sequence model

Pathway: IMP biosynthesis via de novo pathway (purine metabolism) in Thermosynechococcus vestitus (strain NIES-2133 / IAM M-273 / BP-1).
